NFIX: innate immunity interactions
Curated in InnateDB. Organism: Homo sapiens.

- ISG15 interacts with NFIX (physical association). affinity chromatography technology, PMID 16009940; unspecified method, epithelial cell, cervical cancer cell line, PMID 16009940
- NFIX interacts with EGR1 (physical association; NFIX dna). chromatin immunoprecipitation assay, prostate cancer cell line, PMID 19032775
- NFIX interacts with GUCY1B3 (physical association; GUCY1B3 dna). affinity chromatography technology, neuroblastoma cell line, PMID 14504408
- NFIX interacts with IRF1 (physical association; NFIX dna). chromatin immunoprecipitation assay, B cell, plasmacytoma cell line, PMID 20421211
- NFIX interacts with PRDM1 (physical association; NFIX dna). chromatin immunoprecipitation assay, B cell, plasmacytoma cell line, PMID 20421211